EC 2.4.2.1: purine-nucleoside phosphorylase (BRENDA) (part 9 of 13)
Reaction: purine deoxyribonucleoside + phosphate = purine + 2-deoxy-alpha-D-ribose 1-phosphate

Wielgus-Kutrowska, B.; Modrak-Wojcik, A.; Dyzma, A.; Breer, K.; Zolkiewski, M.; Bzowska, A. Purine nucleoside phosphorylase activity decline is linked to the decay of the trimeric form of the enzyme (2014), Arch. Biochem. Biophys., 549, 40-48.
Organisms: Bos taurus
Protein: PNP (P55859)
Natural substrates and products: purine deoxyribonucleoside + phosphate -> purine + 2-deoxy-alpha-D-ribose 1-phosphate; purine ribonucleoside + phosphate -> purine + alpha-D-ribose 1-phosphate
Substrates and products: adenosine + phosphate -> adenine + alpha-D-ribose 1-phosphate; inosine + phosphate <=> hypoxanthine + alpha-D-ribose 1-phosphate
Source tissue: spleen
Variants: F159W (the mutant shows reduced activity and stability compared to the wild type enzyme); F200W (the mutant shows reduced activity and stability compared to the wild type enzyme)
Subunits: homotrimer (3 * 32000, SDS-PAGE); homotrimer (3 * 31654, calculated from amino acid sequence)
Molecular weight: 31654 Da (3 * 31654, calculated from amino acid sequence); 32000 Da (3 * 32000, SDS-PAGE); 100000 Da (gel filtration)
Storage: 25°C, phosphate buffer pH 7.0, 130 h, 30% loss of activity; 38°C, phosphate buffer pH 7.0, 130 h, 24% loss of activity
Cloning: expressed in Escherichia coli BL21(DE3) cells
Names used: PNP; purine nucleoside phosphorylase

Fateev, I.V.; Antonov, K.V.; Konstantinova, I.D.; Muravyova, T.I.; Seela, F.; Esipov, R.S.; Miroshnikov, A.I.; Mikhailopulo, I.A. The chemoenzymatic synthesis of clofarabine and related 2-deoxyfluoroarabinosyl nucleosides: the electronic and stereochemical factors determining substrate recognition by E. coli nucleoside phosphorylases (2014), Beilstein J. Org. Chem., 10, 1657-1669.
Organisms: Escherichia coli
Substrates and products: 2,6-diaminopurine ribonucleoside + phosphate -> 2,6-diaminopurine + alpha-D-ribose 1-phosphate; 2-chloroadenosine + phosphate -> 2-chloroadenine + alpha-D-ribose 1-phosphate; 5-aza-7-deazaguanine + phosphate <=> ?; inosine + phosphate <=> hypoxanthine + alpha-D-ribose 1-phosphate
Names used: DeoD; PNP; purine nucleoside phosphorylase

Bromley, J.R.; Warnes, B.J.; Newell, C.A.; Thomson, J.C.; James, C.M.; Turnbull, C.G.; Hanke, D.E. A purine nucleoside phosphorylase in Solanum tuberosum L. (potato) with specificity for cytokinins contributes to the duration of tuber endodormancy (2014), Biochem. J., 458, 225-237.
Organisms: Solanum tuberosum
Substrates and products: adenosine + phosphate <=> adenine + alpha-D-ribose 1-phosphate; cytokinin + phosphate <=> ? + alpha-D-ribose 1-phosphate (the enzyme prefers cytokinin to unsubstituted aminopurines); dihydrozeatin riboside + phosphate <=> dihydrozeatin + alpha-D-ribose 1-phosphate; isopentenyladenosine + phosphate <=> isopentenyladenine + alpha-D-ribose 1-phosphate; the enzyme has no detectable ribohydrolase activity; trans-zeatin riboside + phosphate <=> trans-zeatin + alpha-D-ribose 1-phosphate
Function: physiological function (the enzyme is active in tubers as a negative regulator of cytokinins, prolonging endodormancy by a chill-reversible mechanism)
Source tissue: stolon; tuber
Names used: CKP1; cytokinin riboside phosphorylase; purine nucleoside phosphorylase

Isaksen, G.V.; Hopmann, K.H.; Aqvist, J.; Brandsdal, B.O. Computer simulations reveal substrate specificity of glycosidic bond cleavage in native and mutant human purine nucleoside phosphorylase (2016), Biochemistry, 55, 2153-2162.
Organisms: Homo sapiens
Natural substrates and products: purine deoxyribonucleoside + phosphate -> purine + 2-deoxy-alpha-D-ribose 1-phosphate; purine ribonucleoside + phosphate -> purine + alpha-D-ribose 1-phosphate
Substrates and products: adenosine + phosphate -> adenine + alpha-D-ribose 1-phosphate; guanosine + phosphate -> guanine + alpha-D-ribose 1-phosphate; inosine + phosphate <=> hypoxanthine + alpha-D-ribose 1-phosphate
Variants: N243D (the mutation has dramatic effects on the substrate specificity, making 6-amino- and 6-oxopurines equally good as substrates and clearly favoring adenosine over inosine and guanosine)
Names used: PNP; purine nucleoside phosphorylase

Hassan, A.E.; Abou-Elkhair, R.A.; Parker, W.B.; Allan, P.W.; Secrist, J.A. 6-Methylpurine derived sugar modified nucleosides: Synthesis and evaluation of their substrate activity with purine nucleoside phosphorylases (2016), Bioorg. Chem., 65, 9-16.
Organisms: Escherichia coli
Natural substrates and products: purine deoxyribonucleoside + phosphate -> purine + 2-deoxy-alpha-D-ribose 1-phosphate; purine ribonucleoside + phosphate -> purine + alpha-D-ribose 1-phosphate
Substrates and products: 9-(6-deoxy-5-C-methyl-beta-D-ribo-hexofuranosyl)-6-methylpurine + phosphate <=> ?; 9-(6-deoxy-beta-D-allofuranosyl)-6-methylpurine + phosphate <=> ?; 9-(beta-D-ribofuranosyl)-6-methylpurine + phosphate <=> ?; 9-[2-deoxy-beta-D-ribofuranosyl]-6-methylpurine + phosphate <=> ?; 9-[beta-D-arabinofuranosyl]-2-fluoroadenine + phosphate <=> ?; adenosine + phosphate -> adenine + alpha-D-ribose 1-phosphate; inosine + phosphate <=> hypoxanthine + alpha-D-ribose 1-phosphate
Variants: M64V (the mutant is able to cleave numerous 5'-modified nucleoside analogs with much greater efficiency than the wild type enzyme but no activity with adenosine or inosine)
Names used: PNP; purine nucleoside phosphorylase

Lopez-Cruz, R.I.; Perez-Milicua, M.B.; Crocker, D.E.; Gaxiola-Robles, R.; Bernal-Vertiz, J.A.; de la Rosa, A.; Vazquez-Medina, J.P.; Zenteno-Savin, T. Purine nucleoside phosphorylase and xanthine oxidase activities in erythrocytes and plasma from marine, semiaquatic and terrestrial mammals (2014), Comp. Biochem. Physiol. A, 171, 31-35.
Organisms: Lontra longicaudis, Mirounga angustirostris, Sus scrofa, Tursiops truncatus
Substrates and products: inosine + phosphate <=> hypoxanthine + alpha-D-ribose 1-phosphate [Sus scrofa, Tursiops truncatus, Lontra longicaudis, Mirounga angustirostris]
Source tissue: blood plasma [Sus scrofa, Tursiops truncatus, Lontra longicaudis, Mirounga angustirostris]; erythrocyte [Sus scrofa, Tursiops truncatus, Lontra longicaudis, Mirounga angustirostris]
Names used: PNP [Sus scrofa, Tursiops truncatus, Lontra longicaudis, Mirounga angustirostris]; purine nucleoside phosphorylase [Sus scrofa, Tursiops truncatus, Lontra longicaudis, Mirounga angustirostris]

Furihata, T.; Kishida, S.; Sugiura, H.; Kamiichi, A.; Iikura, M.; Chiba, K. Functional analysis of purine nucleoside phosphorylase as a key enzyme in ribavirin metabolism (2014), Drug Metab. Pharmacokinet., 29, 211-214.
Organisms: Homo sapiens
Substrates and products: inosine + phosphate <=> hypoxanthine + alpha-D-ribose 1-phosphate; ribavirin + phosphate -> 1,2,4-triazole-3-carboxamide + alpha-D-ribose 1-phosphate
Inhibitors (-): ganciclovir
Function: metabolism (key enzyme in ribavirin metabolism of the human small intestine)
Localisation: cytosol
Source tissue: liver; small intestine (high expression)
Variants: G51S (the mutant possesses wild type phosphorylase activity levels toward inosine and ribavirin)
Subunits: x * 30000, SDS-PAGE
Molecular weight: 30000 Da (x * 30000, SDS-PAGE)
Cloning: expressed in Escherichia coli BL21(DE3) cells
Purification: His-Talon column chromatography
Names used: PNP; purine nucleoside phosphorylase

Donaldson, T.M.; Cassera, M.B.; Ho, M.C.; Zhan, C.; Merino, E.F.; Evans, G.B.; Tyler, P.C.; Almo, S.C.; Schramm, V.L.; Kim, K. Inhibition and structure of Toxoplasma gondii purine nucleoside phosphorylase (2014), Eukaryot. Cell, 13, 572-579.
Organisms: Plasmodium falciparum, Toxoplasma gondii
Protein: PNP (Q2HXR2) [Toxoplasma gondii]
Substrates and products: inosine + phosphate <=> hypoxanthine + alpha-D-ribose 1-phosphate [Plasmodium falciparum, Toxoplasma gondii]
Inhibitors (-): 1',9-methyl-immucillin-H [Plasmodium falciparum, Toxoplasma gondii]; 2'-deoxy-immucillin-H [Plasmodium falciparum, Toxoplasma gondii]; 4'-deaza-1'-aza-2'-deoxy-1',9-methyl-immucillin-G [Plasmodium falciparum, Toxoplasma gondii]; 4'-deaza-1'-aza-2'-deoxy-1',9-methyl-immucillin-H [Plasmodium falciparum, Toxoplasma gondii]; 5'-amido-immucillin-H [Plasmodium falciparum, Toxoplasma gondii]; 5'-carboxy-immucillin-H [Plasmodium falciparum, Toxoplasma gondii]; 5'-deoxy-immucillin-H [Plasmodium falciparum, Toxoplasma gondii]; 5'-fluoro-immucillin-H [Plasmodium falciparum, Toxoplasma gondii]; 5'-methylthio-immucillin-H [Plasmodium falciparum, Toxoplasma gondii]; 5'-thio-immucillin-H [Plasmodium falciparum, Toxoplasma gondii]; immucillin-H (transition-state analogue inhibitor) [Plasmodium falciparum, Toxoplasma gondii]
Ki: 0.000000093 mM for 5'-thio-immucillin-H (pH 7.4, temperature not specified in the publication) [Plasmodium falciparum]; 0.00000027 mM for 5'-methylthio-immucillin-H (pH 7.4, temperature not specified in the publication) [Plasmodium falciparum]; 0.00000037 mM for immucillin-H (pH 7.4, temperature not specified in the publication) [Toxoplasma gondii]; 0.0000005 mM for 4'-deaza-1'-aza-2'-deoxy-1',9-methyl-immucillin-H (pH 7.4, temperature not specified in the publication) [Plasmodium falciparum]; 0.00000086 mM for immucillin-H (pH 7.4, temperature not specified in the publication) [Plasmodium falciparum]; 0.0000009 mM for 4'-deaza-1'-aza-2'-deoxy-1',9-methyl-immucillin-G (pH 7.4, temperature not specified in the publication) [Plasmodium falciparum]; 0.0000011 mM for 5'-deoxy-immucillin-H (pH 7.4, temperature not specified in the publication) [Toxoplasma gondii]; 0.0000016 mM for 5'-deoxy-immucillin-H (pH 7.4, temperature not specified in the publication) [Plasmodium falciparum]; 0.0000019 mM for 2'-deoxy-immucillin-H (pH 7.4, temperature not specified in the publication) [Plasmodium falciparum]; 0.000002 mM for 5'-fluoro-immucillin-H (pH 7.4, temperature not specified in the publication) [Toxoplasma gondii]; 0.0000022 mM for 5'-fluoro-immucillin-H (pH 7.4, temperature not specified in the publication) [Plasmodium falciparum]; 0.000012 mM for 5'-carboxy-immucillin-H (pH 7.4, temperature not specified in the publication) [Toxoplasma gondii]; 0.000017 mM for 5'-carboxy-immucillin-H (pH 7.4, temperature not specified in the publication) [Plasmodium falciparum]; 0.000019 mM for 2'-deoxy-immucillin-H (pH 7.4, temperature not specified in the publication) [Toxoplasma gondii]; 0.00022 mM for 5'-amido-immucillin-H (pH 7.4, temperature not specified in the publication) [Plasmodium falciparum]; 0.0015 mM for 4'-deaza-1'-aza-2'-deoxy-1',9-methyl-immucillin-G (pH 7.4, temperature not specified in the publication) [Toxoplasma gondii]; 0.0036 mM for 4'-deaza-1'-aza-2'-deoxy-1',9-methyl-immucillin-H (pH 7.4, temperature not specified in the publication) [Toxoplasma gondii]; 0.0056 mM for 5'-methylthio-immucillin-H (pH 7.4, temperature not specified in the publication) [Toxoplasma gondii]; 0.0089 mM for 5'-amido-immucillin-H (pH 7.4, temperature not specified in the publication) [Toxoplasma gondii]; 0.05 mM for 5'-thio-immucillin-H (Ki above 0.05 mM, pH 7.4, temperature not specified in the publication) [Toxoplasma gondii]; 0.05 mM for 1',9-methyl-immucillin-H (Ki above 0.05 mM, pH 7.4, temperature not specified in the publication) [Toxoplasma gondii]; 0.6 mM for 1',9-methyl-immucillin-H (Ki above 0.6 mM, pH 7.4, temperature not specified in the publication) [Plasmodium falciparum]
KM: 0.004 mM for Inosine (pH 7.4, temperature not specified in the publication) [Toxoplasma gondii]; 0.011 mM for Inosine (pH 7.4, temperature not specified in the publication) [Plasmodium falciparum]
kcat: 0.23 s-1 for Inosine (pH 7.4, temperature not specified in the publication) [Toxoplasma gondii]; 1.7 s-1 for Inosine (pH 7.4, temperature not specified in the publication) [Plasmodium falciparum]
kcat/KM: 15 mM-1 s-1 for Inosine (pH 7.4, temperature not specified in the publication) [Plasmodium falciparum]; 55 mM-1 s-1 for Inosine (pH 7.4, temperature not specified in the publication) [Toxoplasma gondii]
Source tissue: tachyzoite [Plasmodium falciparum, Toxoplasma gondii]
Crystal structure: in complex with phosphate and immucillin-H, sitting drop vapor diffusion method, using 25% (w/v) polyethylene glycol monomethyl ether 2000, 100 mM Tris (pH 8.5), and 0.2 M trimethylamine N-oxide dihydrate [Plasmodium falciparum, Toxoplasma gondii]
Cloning: expressed in Escherichia coli BL21-Codon plus cells [Plasmodium falciparum, Toxoplasma gondii]
Purification: Ni-NTA affinity column chromatography, and gel filtration [Plasmodium falciparum, Toxoplasma gondii]
Names used: PNP [Plasmodium falciparum, Toxoplasma gondii]; purine nucleoside phosphorylase [Plasmodium falciparum, Toxoplasma gondii]

Tomoike, F.; Kuramitsu, S.; Masui, R. Unique substrate specificity of purine nucleoside phosphorylases from Thermus thermophilus (2013), Extremophiles, 17, 505-514.
Organisms: Thermus thermophilus, Thermus thermophilus HB8 / ATCC 27634 / DSM 579
Substrates and products: adenosine + phosphate -> adenine + alpha-D-ribose 1-phosphate (exclusive substrate for the hexameric enzyme) [Thermus thermophilus, Thermus thermophilus HB8 / ATCC 27634 / DSM 579]; guanosine + phosphate -> guanine + alpha-D-ribose 1-phosphate (exclusive substrate for the trimeric enzyme) [Thermus thermophilus, Thermus thermophilus HB8 / ATCC 27634 / DSM 579]
KM: 0.0071 mM for guanosine (wild type hexameric enzyme, at pH 8.0 and 70°C) [Thermus thermophilus]; 0.083 mM for adenosine (wild type trimeric enzyme, at pH 8.0 and 70°C) [Thermus thermophilus]; 0.097 mM for adenosine (mutant hexameric enzyme N204D, at pH 8.0 and 70°C) [Thermus thermophilus]; 0.407 mM for guanosine (mutant trimeric enzyme A196E/D238N, at pH 8.0 and 70°C) [Thermus thermophilus]
kcat: 0.22 s-1 for adenosine (mutant hexameric enzyme N204D, at pH 8.0 and 70°C) [Thermus thermophilus]; 0.25 s-1 for guanosine (mutant trimeric enzyme A196E/D238N, at pH 8.0 and 70°C) [Thermus thermophilus]; 0.26 s-1 for guanosine (wild type hexameric enzyme, at pH 8.0 and 70°C) [Thermus thermophilus]; 0.55 s-1 for adenosine (wild type trimeric enzyme, at pH 8.0 and 70°C) [Thermus thermophilus]
Variants: A196E/D238N (the mutations in the trimeric enzyme form change substrate specificity from guanosine to adenosine) [Thermus thermophilus]; N204D (the mutation in the hexameric enzyme form changes substrate specificity from adenosine to guanosine) [Thermus thermophilus]
Subunits: trimer or hexamer [Thermus thermophilus]
Cloning: expressed in Escherichia coli Rosetta(DE3) cells [Thermus thermophilus]
Purification: Toyopearl Phenyl column chromatography, Toyopearl SuperQ column chromatography, and Superdex 200 gel filtration [Thermus thermophilus]
Names used: PNP [Thermus thermophilus]; purine nucleoside phosphorylase [Thermus thermophilus]

Bertosa, B.; Mikleusevic, G.; Wielgus-Kutrowska, B.; Narczyk, M.; Hajnic, M.; Lescic Asler, I.; Tomic, S.; Luic, M.; Bzowska, A. Homooligomerization is needed for stability: a molecular modelling and solution study of Escherichia coli purine nucleoside phosphorylase (2014), FEBS J., 281, 1860-1871.
Organisms: Escherichia coli
Protein: deoD (P0ABP8)
Substrates and products: 7-methylguanosine + phosphate -> 7-methylguanine + alpha-D-ribose 1-phosphate; adenosine + phosphate -> adenine + alpha-D-ribose 1-phosphate; inosine + phosphate <=> hypoxanthine + alpha-D-ribose 1-phosphate (highest activity)
Variants: R117E/K121E/D139R (the mutant shows greater stability compared with the wild type dimer and changes in its structures compared with the wild type dimer in a hexamer); R117E/K121E/D139R/F120D (the mutant shows greater stability compared with the wild type dimer and changes in its structures compared with the wild type dimer in a hexamer); R117E/K121E/D139R/F120D/I128S/F131G (the mutant shows greater stability compared with the wild type dimer and changes in its structures compared with the wild type dimer in a hexamer); R117E/K121E/D139R/Y173S (the mutant shows greater stability compared with the wild type dimer and changes in its structures compared with the wild type dimer in a hexamer)
Subunits: homohexamer
Cloning: expressed in Escherichia coli BL21(DE3) cells
Purification: Q-Sepharose column chromatography and Sephacryl S-200 gel filtration
Names used: PNP; purine nucleoside phosphorylase

Suthar, M.K.; Doharey, P.K.; Verma, A.; Saxena, J.K. Behavior of Plasmodium falciparum purine nucleoside phosphorylase in macromolecular crowded environment (2013), Int. J. Biol. Macromol., 62, 657-662.
Organisms: Plasmodium falciparum
Substrates and products: guanosine + phosphate -> guanine + alpha-D-ribose 1-phosphate
Renaturation: in 50 mM sodium phosphate buffer (pH 7.5), 1 mM EDTA, 1 mM dithiothreitol and 20% (w/v) of various crowding agents like PEG3300, PEG 8000, Dextran 70, sucrose and glycerol
Names used: PNP; purine nucleoside phosphorylase

Kazazic, S.; Bertosa, B.; Luic, M.; Mikleusevic, G.; Tarnowski, K.; Dadlez, M.; Narczyk, M.; Bzowska, A. New insights into active site conformation dynamics of E. coli PNP revealed by combined H/D exchange approach and molecular dynamics simulations (2016), J. Am. Soc. Mass Spectrom., 27, 73-82.
Organisms: Escherichia coli
Variants: R24A (the mutant is almost inactive)
Subunits: homohexamer
Cloning: expressed in Escherichia coli BL21(DE3) cells
Purification: Q-Sepharose column chromatography and Sephacryl S-200 gel filtration
Names used: PNP; purine nucleoside phosphorylase

Giuliani, P.; Zuccarini, M.; Buccella, S.; Rossini, M.; D'Alimonte, I.; Ciccarelli, R.; Marzo, M.; Marzo, A.; Di Iorio, P.; Caciagli, F. Development of a new HPLC method using fluorescence detection without derivatization for determining purine nucleoside phosphorylase activity in human plasma (2016), J. Chromatogr. B, 1009-1010, 114-121.
Organisms: Homo sapiens
Natural substrates and products: guanosine + phosphate -> guanine + alpha-D-ribose 1-phosphate; inosine + phosphate <=> hypoxanthine + alpha-D-ribose 1-phosphate
Source tissue: blood plasma
Names used: PNP; purine nucleoside phosphorylase

Savarese, T.M.; El Kouni, M.H. Isolation and substrate specificity of an adenine nucleoside phosphorylase from adult Schistosoma mansoni (2014), Mol. Biochem. Parasitol., 194, 44-47.
Organisms: Schistosoma mansoni
Natural substrates and products: adenosine + phosphate -> adenine + alpha-D-ribose 1-phosphate; the enzyme is specific for adenine nucleosides which includes adenosine analogs modified in the aglycone, pentose or both moieties
Substrates and products: 2'-deoxyadenosine + phosphate -> adenine + 2-deoxy-alpha-D-ribose 1-phosphate (37% activity compared to adenosine); 5'-deoxy-5'-iodo-2-fluoroadenosine + phosphate -> 2-fluoroadenine + 5-deoxy-5-iodo-alpha-D-ribose 1-phosphate; 5'-deoxy-5'-methylthioadenosine + phosphate -> adenine + 5-deoxy-5-methylthio-alpha-D-ribose 1-phosphate (40% activity compared to adenosine); adenosine + phosphate -> adenine + alpha-D-ribose 1-phosphate (100% activity); no activity with inosine and guanosine
Specific activity: 0.00082 µmol/min/mg (unpurified enzyme, with 5'-deoxy-5'-methylthioadenosine as substrate, at pH 7.0 and 37°C); 0.034 µmol/min/mg (purified enzyme, with 5'-deoxy-5'-methylthioadenosine as substrate, at pH 7.0 and 37°C)
Localisation: cytosol
Purification: chromatofocussing column chromatography and gel filtration
Names used: adenine nucleoside phosphorylase; ANP

Stachelska-Wierzchowska, A.; Wierzchowski, J.; Bzowska, A.; Wielgus-Kutrowska, B. Site-selective ribosylation of fluorescent nucleobase analogs using purine-nucleoside phosphorylase as a catalyst: effects of point mutations (2015), Molecules, 21, E44.
Organisms: Bos taurus
Substrates and products: 2,6-diamino-8-azapurine + alpha-D-ribose 1-phosphate -> N8-ribosyl-2,6-diamino-8-azapurine + N7-ribosyl-2,6-diamino-8-azapurine + phosphate; 8-azaguanine + alpha-D-ribose 1-phosphate -> N9-beta-D-ribosyl-8-azaguanine + phosphate
KM: 0.035 mM for 2,6-diamino-8-azapurine (mutant enzyme N243D, pH and temperature not specified in the publication); 0.06 mM for 2,6-diamino-8-azapurine (wild type enzyme, pH and temperature not specified in the publication); 0.09 mM for 8-Azaguanine (wild type enzyme, pH and temperature not specified in the publication); 0.1 mM for 8-Azaguanine (Km above 0.1 mM, mutant enzyme N243D, pH and temperature not specified in the publication)
Source tissue: spleen
Names used: PNP

Donaldson, T.M.; Ting, L.M.; Zhan, C.; Shi, W.; Zheng, R.; Almo, S.C.; Kim, K. Structural determinants of the 5-methylthioinosine specificity of Plasmodium purine nucleoside phosphorylase (2014), PLoS ONE, 9, e84384.
Organisms: Plasmodium falciparum
Protein: PNP (Q8T9Z7)
Substrates and products: 5'-methylthioinosine + phosphate <=> hypoxanthine + 5-methylthio-alpha-D-ribose 1-phosphate; guanosine + phosphate -> guanine + alpha-D-ribose 1-phosphate; inosine + phosphate <=> hypoxanthine + alpha-D-ribose 1-phosphate
Inhibitors (-): 5'-methylthio-immucillin H; immucillin H
Ki: 0.0000018 mM for 5'-methylthio-immucillin H (pH 7.4, temperature not specified in the publication); 0.000015 mM for immucillin H (pH 7.4, temperature not specified in the publication)
KM: 0.0025 mM for Inosine (mutant enzyme Y160F, at pH 7.4, temperature not specified in the publication); 0.0036 mM for Inosine (mutant enzyme V73I/Y160F, at pH 7.4, temperature not specified in the publication); 0.004 mM for Inosine (mutant enzyme V66I/Y73I/Y160F, at pH 7.4, temperature not specified in the publication); 0.0062 mM for Inosine (mutant enzyme V66I/Y160F, at pH 7.4, temperature not specified in the publication); 0.0088 mM for 5'-methylthioinosine (wild type enzyme, at pH 7.4, temperature not specified in the publication); 0.011 mM for Inosine (wild type enzyme, at pH 7.4, temperature not specified in the publication); 0.011 mM for 5'-methylthioinosine (mutant enzyme V66I/Y160F, at pH 7.4, temperature not specified in the publication); 0.011 mM for 5'-methylthioinosine (mutant enzyme V73I, at pH 7.4, temperature not specified in the publication); 0.012 mM for 5'-methylthioinosine (mutant enzyme V66I, at pH 7.4, temperature not specified in the publication); 0.013 mM for Inosine (mutant enzyme V73I, at pH 7.4, temperature not specified in the publication); 0.015 mM for 5'-methylthioinosine (mutant enzyme V66I/V73I, at pH 7.4, temperature not specified in the publication); 0.016 mM for Inosine (mutant enzyme V66I, at pH 7.4, temperature not specified in the publication); 0.018 mM for 5'-methylthioinosine (mutant enzyme V66I/Y73I/Y160F, at pH 7.4, temperature not specified in the publication); 0.028 mM for Inosine (mutant enzyme V66I/V73I, at pH 7.4, temperature not specified in the publication); 0.044 mM for 5'-methylthioinosine (mutant enzyme Y160F, at pH 7.4, temperature not specified in the publication); 0.06 mM for 5'-methylthioinosine (mutant enzyme V73I/Y160F, at pH 7.4, temperature not specified in the publication)
kcat: 0.01 s-1 for 5'-methylthioinosine (mutant enzyme V66I/Y73I/Y160F, at pH 7.4, temperature not specified in the publication); 0.05 s-1 for 5'-methylthioinosine (mutant enzyme V66I/Y160F, at pH 7.4, temperature not specified in the publication); 0.21 s-1 for Inosine (mutant enzyme Y160F, at pH 7.4, temperature not specified in the publication); 0.28 s-1 for 5'-methylthioinosine (mutant enzyme V73I/Y160F, at pH 7.4, temperature not specified in the publication); 0.3 s-1 for 5'-methylthioinosine (mutant enzyme Y160F, at pH 7.4, temperature not specified in the publication); 0.36 s-1 for Inosine (mutant enzyme V66I/Y73I/Y160F, at pH 7.4, temperature not specified in the publication); 0.59 s-1 for Inosine (mutant enzyme V73I/Y160F, at pH 7.4, temperature not specified in the publication); 0.81 s-1 for 5'-methylthioinosine (mutant enzyme V73I, at pH 7.4, temperature not specified in the publication); 0.83 s-1 for 5'-methylthioinosine (wild type enzyme, at pH 7.4, temperature not specified in the publication); 0.91 s-1 for 5'-methylthioinosine (mutant enzyme V66I/V73I, at pH 7.4, temperature not specified in the publication); 1.2 s-1 for 5'-methylthioinosine (mutant enzyme V66I, at pH 7.4, temperature not specified in the publication); 1.2 s-1 for Inosine (mutant enzyme V66I/Y160F, at pH 7.4, temperature not specified in the publication); 1.7 s-1 for Inosine (wild type enzyme, at pH 7.4, temperature not specified in the publication); 1.9 s-1 for Inosine (mutant enzyme V73I, at pH 7.4, temperature not specified in the publication); 2 s-1 for Inosine (mutant enzyme V66I, at pH 7.4, temperature not specified in the publication); 4.6 s-1 for Inosine (mutant enzyme V66I/V73I, at pH 7.4, temperature not specified in the publication)
kcat/KM: 0.56 mM-1 s-1 for 5'-methylthioinosine (mutant enzyme V66I/Y73I/Y160F, at pH 7.4, temperature not specified in the publication); 4.6 mM-1 s-1 for 5'-methylthioinosine (mutant enzyme V73I/Y160F, at pH 7.4, temperature not specified in the publication); 4.7 mM-1 s-1 for 5'-methylthioinosine (mutant enzyme V66I/Y160F, at pH 7.4, temperature not specified in the publication); 6.8 mM-1 s-1 for 5'-methylthioinosine (mutant enzyme Y160F, at pH 7.4, temperature not specified in the publication); 62 mM-1 s-1 for 5'-methylthioinosine (mutant enzyme V66I/V73I, at pH 7.4, temperature not specified in the publication); 71 mM-1 s-1 for 5'-methylthioinosine (mutant enzyme V73I, at pH 7.4, temperature not specified in the publication); 83 mM-1 s-1 for Inosine (mutant enzyme Y160F, at pH 7.4, temperature not specified in the publication); 90 mM-1 s-1 for Inosine (mutant enzyme V66I/Y73I/Y160F, at pH 7.4, temperature not specified in the publication); 94 mM-1 s-1 for 5'-methylthioinosine (mutant enzyme V66I, at pH 7.4, temperature not specified in the publication); 95 mM-1 s-1 for 5'-methylthioinosine (wild type enzyme, at pH 7.4, temperature not specified in the publication); 130 mM-1 s-1 for Inosine (mutant enzyme V66I, at pH 7.4, temperature not specified in the publication); 140 mM-1 s-1 for Inosine (mutant enzyme V73I, at pH 7.4, temperature not specified in the publication); 150 mM-1 s-1 for Inosine (wild type enzyme, at pH 7.4, temperature not specified in the publication); 160 mM-1 s-1 for Inosine (mutant enzyme V73I/Y160F, at pH 7.4, temperature not specified in the publication); 170 mM-1 s-1 for Inosine (mutant enzyme V66I/V73I, at pH 7.4, temperature not specified in the publication); 190 mM-1 s-1 for Inosine (mutant enzyme V66I/Y160F, at pH 7.4, temperature not specified in the publication)
Variants: V66I (the mutant shows wild type activity); V66I/V73I (the mutant shows increased activity compared to the wild type enzyme); V66I/Y160F (the mutant shows increased activity compared to the wild type enzyme); V73I (the mutant shows wild type activity); V73I/Y160F (the mutant shows wild type activity); Y160F (the mutant shows reduced activity compared to the wild type enzyme); Y160F/V66I/V73I (the mutant has a 83fold decrease in turnover number for 5'-methylthioinosine with 2fold increase in Km value compared to the wild type enzyme)
Subunits: homohexamer
Crystal structure: mutant Y160F/V66I/V73I in complex with immucillin H, sitting drop vapor diffusion method, using 0.2 M magnesium chloride hexahydrate, 0.1 M HEPES at pH 7.5, and 30% (v/v) 2-propanol
Cloning: expressed in Escherichia coli BL21(DE3) cells
Purification: Ni-NTA column chromatography
Names used: PNP; purine nucleoside phosphorylase

Suarez, J.; Schramm, V.L. Isotope-specific and amino acid-specific heavy atom substitutions alter barrier crossing in human purine nucleoside phosphorylase (2015), Proc. Natl. Acad. Sci. USA, 112, 11247-11251.
Organisms: Homo sapiens
Natural substrates and products: purine deoxyribonucleoside + phosphate -> purine + 2-deoxy-alpha-D-ribose 1-phosphate; purine ribonucleoside + phosphate -> purine + alpha-D-ribose 1-phosphate
Substrates and products: adenosine + phosphate -> adenine + alpha-D-ribose 1-phosphate; guanosine + phosphate -> guanine + alpha-D-ribose 1-phosphate; inosine + phosphate <=> hypoxanthine + alpha-D-ribose 1-phosphate
KM: 0.092 mM for guanosine (native enzyme, at pH 7.4 and 25°C)
kcat: 13.4 s-1 for guanosine (native enzyme, at pH 7.4 and 25°C)
kcat/KM: 150 mM-1 s-1 for guanosine (native enzyme, at pH 7.4 and 25°C)
Cloning: expressed in Escherichia coli
Names used: PNP; purine nucleoside phosphorylase

Roca, M.; Moliner, V.; Tunon, I. Origin of enzymatic kinetic isotope effects in human purine nucleoside phosphorylase (2018), ACS Catal., 8, 815-827 .
Organisms: Homo sapiens
Protein: PNP (P00491)
Reaction and mechanism: purine ribonucleoside + phosphate = purine + alpha-D-ribose 1-phosphate (the structure of hPNP is a homotrimer with the catalytic sites near the subunit interfaces. The ternary complex of hPNP includes the binding of inosine and hydrogen phosphate to the active site. The reaction consists of a phosphorolysis at C1' of inosine's ribose with inversion of stereochemistry at this position. Reaction occurs via an SN1-like mechanism where hydrogen phosphate nucleophile and the purine base leaving group are separated from the oxocarbenium ion, defining a dissociative transition state. It has to be pointed out that the reaction involves annihilation of charges in going from the reactant state to the product state. Reaction mechanism analysis, quantum mechanical and molecular mechanical (QM/MM) molecular dynamics (MD) simulations, detailed overview)
Natural substrates and products: inosine + phosphate <=> hypoxanthine + alpha-D-ribose 1-phosphate
KM: kinetic analysis, kinetic isotope effeccts, quantum mechanical and molecular mechanical (QM/MM) molecular dynamics (MD) simulations, overview
Function: effect of heavy isotope labeling on the reaction catalyzed by human purine nucleoside phosphorylase (hPNP) to elucidate the origin of its catalytic effect and of the enzymatic kinetic isotope effect (EKIE). Using quantum mechanical and molecular mechanical (QM/MM) molecular dynamics (MD) simulations, the mechanism of the hPNP enzymeis investigated and the dynamic effects by means of the calculation of the recrossing transmission coefficient. The simulations reveal that the chemical reaction is slightly slower in the heavy enzyme than in its light counterpart enzyme because protein motions coupled to the reaction coordinate are slower. Thus, protein dynamics have a small but measurable effect on the chemical reaction rate
Subunits: homotrimer (the structure of hPNP is a homotrimer with the catalytic sites near the subunit interfaces. The ternary complex of hPNP includes the binding of inosine and hydrogen phosphate to the active site)
Names used: hPNP; PNP; purine nucleoside phosphorylase

Timofeev, V.I.; Zhukhlistova, N.E.; Abramchik, Y.A.; Muravieva, T.I.; Esipov, R.S.; Kuranova, I.P. Crystal structure of Escherichia coli purine nucleoside phosphorylase complexed with acyclovir (2018), Acta Crystallogr. Sect. F, 74, 402-409 .
Organisms: Escherichia coli
Protein: deoD (P0ABP8)
Natural substrates and products: adenosine + phosphate <=> adenine + alpha-D-ribose 1-phosphate; guanosine + phosphate <=> guanine + alpha-D-ribose 1-phosphate; inosine + phosphate <=> hypoxanthine + alpha-D-ribose 1-phosphate
Inhibitors (-): acyclovir (ACV, an acyclic derivative of the PNP substrate guanosine, an acyclic analogue of 2'-deoxyguanosine, that is used as an antiviral drug for the treatment of some human viral infections. The ACV molecule occupies the nucleoside-binding pocket in the active-site cavity, where it adopts two conformations. Sulfate ions are located in both the nucleoside-binding and phosphate-binding pockets of the enzyme. Binding structure, overview)
Function: evolution (the enzyme belongs to the type I PNP family of hexameric enzymes); metabolism (PNPs play a key role in the purine salvage pathway); physiological function (the enzyme catalyzes the reversible phosphorolysis of purine ribonucleosides)
Subunits: homohexamer (the hexameric molecule can be considered as a trimer of dimers, where each dimer contains two complete active sites. Each monomer consists of a central core comprising mixed beta-sheet surrounded by alpha-helices with an extended C-terminal alpha7 helix. The active sites are located within the deep cavity between the dimer subunits and comprise amino-acid residues from both subunits. The active-site cavity is predominantly lined by hydrophobic amino acids from strands beta5, beta7, beta8, beta9, and beta10 and helix alpha7. The adjacent dimer subunit contributes the side chains of His4* and Arg43* to the active site)
Crystal structure: purified enzyme PNP in complex with inhibitor ACV, liquid diffusion method, mixing of 0.0035 ml of 32 mg/ml protein in 0.02 M Tris-HCl, pH 7.5, with 0.0035 ml of reservoir solution containing 25% ammonium sulfate, 0.05 M sodium citrate, pH 4.9, 0.04% sodium azide, and 5 mM acycloguanosine, and equilbration against 0.18 ml of reservoir solution, X-ray diffraction structure determination at 2.32 A resolution using the molecular replacement method. The ACV molecule is observed in two conformations and sulfate ions are located in both the nucleoside-binding and phosphate-binding pockets of the enzyme
Cloning: gene pnp, sequence comparisons of Escherichia coli enzyme with human and Bacillus subtilis enzymes, recombinant expression in Escherichia coli strain BL21(DE3)/pERPUPHOI
Purification: recombinant enzyme from Escherichia coli strain BL21(DE3)/pERPUPHOI cell extract supernatant by anion exchange chromatography, ultrafiltration, and gel filtration
Application: drug development (owing to their key role in the purine salvage pathway, PNPs are attractive targets for drug design against some pathogens)
Names used: DeoD; PNP; purine nucleoside phosphorylase